Ligand: pirenzepine
Type: synthetic organic, approved drug

Targets:
1. TAS2R9 [TAS2R9] (agonist; pEC50 2.7; human; PMID 19092995)
2. M1 receptor [Chrm1] (antagonist; pKi 7.8-7.9; rat; PMID 1325587, 2704370)
3. M1 receptor [CHRM1] (antagonist, selective; pKi 7.6-8.3; human; PMID 12049493, 2704370, 7925952, 1994002, 9113359, 2043926)
4. M2 receptor [Chrm2] (antagonist; pKi 5.3-7.4; rat; PMID 2846274, 1325587, 9454790)
5. M2 receptor [CHRM2] (antagonist; pKi 6.0-6.7; human; PMID 12049493, 2704370, 7925952, 9454790, 16188951, 1994002, 9113359, 2043926)
6. M3 receptor [Chrm3] (antagonist; pKi 6.7; rat; PMID 1325587)
7. M3 receptor [CHRM3] (antagonist, non-selective; pKi 6.5-6.8; human; PMID 12049493, 2704370, 7925952, 1994002, 9113359, 2043926)
8. M4 receptor [CHRM4] (antagonist; pKi 8.1; human; PMID 29860464)
9. M4 receptor [CHRM4] (antagonist, non-selective; pKi 7.0-7.6; human; PMID 12049493, 7925952, 1994002, 9113359, 2043926)
10. M4 receptor [Chrm4] (antagonist; pKi 7.1; rat; PMID 1325587)
11. M5 receptor [Chrm5] (antagonist; pKi 7.1; rat; PMID 1325587)
12. M5 receptor [CHRM5] (antagonist, non-selective; pKi 6.8-7.1; human; PMID 7925952, 9113359, 2043926)